Pathway figure: Direct and indirect inhibition of MYC
Paper: Strategically targeting MYC in cancer. Valeriya Posternak, et al. F1000Res. 2016;5:F1000 Faculty Rev-408. PMC4813636, F1
Automatic matches of the figure's words to Homo sapiens gene names (unchecked): TRRAP, MAX, MYC, NUCLEOLIN, BRD4
Automatic matches of the figure's words to Mus musculus gene names (unchecked): Trrap, Max, Om, Myc, Nucleolin, ac, te, tp, Brd4

Caption: ( A) Targeting the MYC/MAX interface by using 10058-F4, KJ-Pyr-9, or Omomyc inhibits binding to DNA and the MYC transcriptional pathway. ( B) Indirect targeting of MYC expression through inhibition of CDK7 or BRD4, key factors involved in transcriptional initiation and elongation, using JQ1/dBET1 or THZ1/THZ2, respectively. Targeting CDK7 or BRD4 results in specific downregulation of MYC protein expression.
